Organism: Escherichia coli O8 (strain IAI1)

Sub-pathway: dUMP from dCTP (dUTP route)
Step 1 of 2: dCTP deaminase, gene dcd (ECIAI1_2141), UniProt B7M449, EC 3.5.4.13
  dCTP + H2O + H(+) = dUTP + NH4(+) [RHEA:22680]
  Function: Catalyzes the deamination of dCTP to dUTP.
  Evidence for the pathway: by sequence model
Step 2 of 2: Deoxyuridine 5'-triphosphate nucleotidohydrolase, gene dut (ECIAI1_3811), UniProt B7M4C5, EC 3.6.1.23
  dUTP + H2O = dUMP + diphosphate + H(+) [RHEA:10248]
  Cofactors: Mg(2+)
  Function: This enzyme is involved in nucleotide metabolism: it produces dUMP, the immediate precursor of thymidine nucleotides and it decreases the intracellular concentration of dUTP so that uracil cannot be incorporated into DNA.
  Evidence for the pathway: by sequence model

Pathway: dUMP biosynthesis (pyrimidine metabolism) in Escherichia coli O8 (strain IAI1).
